Automatic matches of the figure's words to Homo sapiens gene names (unchecked): IRF1, STAT1, JAK1

Caption: IL-15 promotes immune escape, invasion, and metastasis of pancreatic cancer by upregulating PD-L1 expression via the JAK1/STAT1/IRF1 pathway. In the immune microenvironment of pancreatic cancer, IL-15 upregulates PD-L1 expression in pancreatic cancer cells by activating the JAK1/STAT1/IRF1 pathway within them. The PD-L1 on the surface of pancreatic cancer cells binds to the PD-1 receptors on CD8⁺ T cells in the microenvironment, which in turn inhibits the proliferation, activation, secretion, and tumor-killing ability of CD8⁺ T cells. This aggravates the immunosuppression of the microenvironment and thereby indirectly promotes the malignant progression of pancreatic cancer cells such as invasion and metastasis
Paper: IL-15 promotes immune escape, invasion, and metastasis of pancreatic cancer by upregulating PD-L1 expression via the JAK1/STAT1/IRF1 pathway. Jing Ning, et al. Cell Commun Signal. 2026;24(NA). PMC13169578, F8
Pathway figure: IL-15 promotes immune escape, invasion, and metastasis of pancreatic cancer by upregulating PD-L1 expression via the JAK1/STAT1/IRF1 pathway
